A glycan

Properties
Mass: 1114
Composition: (Gal)3 (GlcNAc)3

The glycan described above: (Gal)3 (GlcNAc)3
KEGG glycan G00836
